UMP biosynthesis via de novo pathway in Streptococcus thermophilus (strain ATCC BAA-491 / LMD-9)

Class: Pyrimidine metabolism

Sub-pathway: (S)-dihydroorotate from bicarbonate
Step 1 of 3: Carbamoyl phosphate synthase large chain, gene carB (STER_0559), UniProt Q03LT8, EC 6.3.4.16, 6.3.5.5
  hydrogencarbonate + L-glutamine + 2 ATP + H2O = carbamoyl phosphate + L-glutamate + 2 ADP + phosphate + 2 H(+) [RHEA:18633]
  hydrogencarbonate + NH4(+) + 2 ATP = carbamoyl phosphate + 2 ADP + phosphate + 2 H(+) [RHEA:18029]
  Cofactors: Mg(2+), Mn(2+)
  Evidence for the pathway: by sequence model
Step 2 of 3: Aspartate carbamoyltransferase catalytic subunit, gene pyrB (STER_0557), UniProt Q03LU0, EC 2.1.3.2
  carbamoyl phosphate + L-aspartate = N-carbamoyl-L-aspartate + phosphate + H(+) [RHEA:20013]
  Evidence for the pathway: by sequence model

Sub-pathway: orotate from (S)-dihydroorotate (NAD(+) route)
Step 1 of 1: Dihydroorotate dehydrogenase B (NAD(+)), electron transfer subunit, gene pyrK (STER_0968), UniProt Q03KT7
  Cofactors: [2Fe-2S] cluster, FAD
  Function: Responsible for channeling the electrons from the oxidation of dihydroorotate from the FMN redox center in the PyrD type B subunit to the ultimate electron acceptor NAD(+).
  Evidence for the pathway: by sequence model

Sub-pathway: UMP from orotate
Step 1 of 2: Orotate phosphoribosyltransferase, gene pyrE (STER_0981), UniProt Q03KS5, EC 2.4.2.10
  orotidine 5'-phosphate + diphosphate = orotate + 5-phospho-alpha-D-ribose 1-diphosphate [RHEA:10380]
  Cofactors: Mg(2+)
  Evidence for the pathway: by sequence model
Step 2 of 2: Orotidine 5'-phosphate decarboxylase, gene pyrF (STER_0980), UniProt Q03KS6, EC 4.1.1.23
  orotidine 5'-phosphate + H(+) = UMP + CO2 [RHEA:11596]
  Evidence for the pathway: by sequence model
